SHANK2 (SH3 and multiple ankyrin repeat domains 2)
Signalling relations curated in SPIKE. Organism: Homo sapiens.

- Interacts with: SRC [PMID 17474147]; PLCG1 [PMID 17474147]; NCOA1 [PMID 17474147]; PIK3R1 [PMID 17474147]; BAIAP2 (IP) [PMID 16713569]; NCK1 [PMID 17474147]; CRK [PMID 17474147]; GRB2 [PMID 17474147]; AHSA1 [PMID 17474147]